L-threonine degradation via oxydo-reductase pathway in Deinococcus deserti (strain DSM 17065 / CIP 109153 / LMG 22923 / VCD115)

Class: Amino-acid degradation

Sub-pathway: glycine from L-threonine
Step 1 of 2: L-threonine 3-dehydrogenase, gene tdh (Deide_07570), UniProt C1D195, EC 1.1.1.103
  L-threonine + NAD(+) = (2S)-2-amino-3-oxobutanoate + NADH + H(+) [RHEA:13161]
  Cofactors: Zn(2+)
  Location: Cytoplasm
  Function: Catalyzes the NAD(+)-dependent oxidation of L-threonine to 2-amino-3-ketobutyrate.
  Evidence for the pathway: by sequence model
